Topotecan (part 5 of 10)
Rattus norvegicus, Comparative Toxicogenomics Database, MeSH D019772

- [Oxaliplatin co-treated with Topotecan] results in decreased expression of HACD3 mRNA (PMID 25729387)
- [Oxaliplatin co-treated with Topotecan] results in increased expression of HACD4 mRNA (PMID 25729387)
- [Oxaliplatin co-treated with Topotecan] results in decreased expression of HACE1 mRNA (PMID 25729387)
- [Oxaliplatin co-treated with Topotecan] results in decreased expression of HARS1 mRNA (PMID 25729387)
- [Oxaliplatin co-treated with Topotecan] results in increased expression of HAS2 mRNA (PMID 25729387)
- [Oxaliplatin co-treated with Topotecan] results in decreased expression of HAT1 mRNA (PMID 25729387)
- [Oxaliplatin co-treated with Topotecan] results in decreased expression of HAUS1 mRNA (PMID 25729387)
- [Oxaliplatin co-treated with Topotecan] results in decreased expression of HAUS4 mRNA (PMID 25729387)
- [Oxaliplatin co-treated with Topotecan] results in increased expression of HBE1 mRNA (PMID 25729387)
- [Oxaliplatin co-treated with Topotecan] results in decreased expression of HCCS mRNA (PMID 25729387)
- [Oxaliplatin co-treated with Topotecan] results in decreased expression of HCFC1 mRNA (PMID 25729387)
- [Oxaliplatin co-treated with Topotecan] results in decreased expression of HDAC8 mRNA (PMID 25729387)
- [Oxaliplatin co-treated with Topotecan] results in decreased expression of HDDC2 mRNA (PMID 25729387)
- [Oxaliplatin co-treated with Topotecan] results in decreased expression of HDGF mRNA (PMID 25729387)
- [Oxaliplatin co-treated with Topotecan] results in decreased expression of HEATR5A mRNA (PMID 25729387)
- [Oxaliplatin co-treated with Topotecan] results in decreased expression of HEBP1 mRNA (PMID 25729387)
- [Oxaliplatin co-treated with Topotecan] results in decreased expression of HECTD1 mRNA (PMID 25729387)
- [Oxaliplatin co-treated with Topotecan] results in decreased expression of HECTD4 mRNA (PMID 25729387)
- [Oxaliplatin co-treated with Topotecan] results in decreased expression of HELLS mRNA (PMID 25729387)
- [Oxaliplatin co-treated with Topotecan] results in increased expression of HELZ2 mRNA (PMID 25729387)
- [Oxaliplatin co-treated with Topotecan] results in decreased expression of HEMGN mRNA (PMID 25729387)
- [Oxaliplatin co-treated with Topotecan] results in decreased expression of HERC1 mRNA (PMID 25729387)
- [Oxaliplatin co-treated with Topotecan] results in decreased expression of HERC2 mRNA (PMID 25729387)
- [Oxaliplatin co-treated with Topotecan] results in decreased expression of HERC3 mRNA (PMID 25729387)
- [Oxaliplatin co-treated with Topotecan] results in decreased expression of HERC4 mRNA (PMID 25729387)
- [Oxaliplatin co-treated with Topotecan] results in increased expression of HERC6 mRNA (PMID 25729387)
- [Oxaliplatin co-treated with Topotecan] results in increased expression of HES1 mRNA (PMID 25729387)
- [Oxaliplatin co-treated with Topotecan] results in increased expression of HES6 mRNA (PMID 25729387)
- [Oxaliplatin co-treated with Topotecan] results in increased expression of HEXIM1 mRNA (PMID 25729387)
- [Oxaliplatin co-treated with Topotecan] results in increased expression of HEY1 mRNA (PMID 25729387)
- [Oxaliplatin co-treated with Topotecan] results in increased expression of HEY2 mRNA (PMID 25729387)
- [Oxaliplatin co-treated with Topotecan] results in increased expression of HIF1A mRNA (PMID 25729387)
- [Oxaliplatin co-treated with Topotecan] results in increased expression of HIGD1A mRNA (PMID 25729387)
- [Oxaliplatin co-treated with Topotecan] results in decreased expression of HIPK1 mRNA (PMID 25729387)
- [Oxaliplatin co-treated with Topotecan] results in decreased expression of HIRA mRNA (PMID 25729387)
- [Oxaliplatin co-treated with Topotecan] results in decreased expression of HIRIP3 mRNA (PMID 25729387)
- [Oxaliplatin co-treated with Topotecan] results in decreased expression of HIST3H2BA mRNA (PMID 25729387)
- [Topotecan co-treated with Oxaliplatin] results in decreased expression of HIST3H2BA mRNA (PMID 25729387)
- [Oxaliplatin co-treated with Topotecan] results in decreased expression of HIVEP1 mRNA (PMID 25729387)
- [Oxaliplatin co-treated with Topotecan] results in decreased expression of HK1 mRNA (PMID 25729387)
- [Oxaliplatin co-treated with Topotecan] results in decreased expression of HMBS mRNA (PMID 25729387)
- [Oxaliplatin co-treated with Topotecan] results in decreased expression of HMCES mRNA (PMID 25729387)
- [Oxaliplatin co-treated with Topotecan] results in decreased expression of HMG20A mRNA (PMID 25729387)
- [Oxaliplatin co-treated with Topotecan] results in decreased expression of HMGB1 mRNA (PMID 25729387)
- [Oxaliplatin co-treated with Topotecan] results in decreased expression of HMGB3 mRNA (PMID 25729387)
- [Oxaliplatin co-treated with Topotecan] results in decreased expression of HMGN5B mRNA (PMID 25729387)
- [Oxaliplatin co-treated with Topotecan] results in decreased expression of HMMR mRNA (PMID 25729387)
- [Oxaliplatin co-treated with Topotecan] results in increased expression of HMOX1 mRNA (PMID 25729387)
- [Oxaliplatin co-treated with Topotecan] results in decreased expression of HNRNPA1 mRNA (PMID 25729387)
- [Oxaliplatin co-treated with Topotecan] affects the expression of HNRNPA3 mRNA (PMID 25729387)
- [Oxaliplatin co-treated with Topotecan] results in decreased expression of HNRNPD mRNA (PMID 25729387)
- [Oxaliplatin co-treated with Topotecan] results in decreased expression of HNRNPF mRNA (PMID 25729387)
- [Oxaliplatin co-treated with Topotecan] results in decreased expression of HNRNPUL1 mRNA (PMID 25729387)
- [Oxaliplatin co-treated with Topotecan] results in increased expression of HOOK3 mRNA (PMID 25729387)
- [Oxaliplatin co-treated with Topotecan] results in increased expression of HOXA10 mRNA (PMID 25729387)
- [Oxaliplatin co-treated with Topotecan] results in increased expression of HOXA5 mRNA (PMID 25729387)
- [Oxaliplatin co-treated with Topotecan] results in increased expression of HOXC9 mRNA (PMID 25729387)
- [Oxaliplatin co-treated with Topotecan] results in decreased expression of HPN mRNA (PMID 25729387)
- [Oxaliplatin co-treated with Topotecan] results in decreased expression of HPS3 mRNA (PMID 25729387)
- [Oxaliplatin co-treated with Topotecan] results in increased expression of HPSE mRNA (PMID 25729387)
- [Oxaliplatin co-treated with Topotecan] results in decreased expression of HRH3 mRNA (PMID 25729387)
- [Oxaliplatin co-treated with Topotecan] results in decreased expression of HS2ST1 mRNA (PMID 25729387)
- [Oxaliplatin co-treated with Topotecan] results in decreased expression of HSCB mRNA (PMID 25729387)
- [Oxaliplatin co-treated with Topotecan] results in increased expression of HSD11B1 mRNA (PMID 25729387)
- [Oxaliplatin co-treated with Topotecan] results in increased expression of HSF2 mRNA (PMID 25729387)
- [Oxaliplatin co-treated with Topotecan] results in increased expression of HSPA1A mRNA (PMID 25729387)
- [Oxaliplatin co-treated with Topotecan] results in increased expression of HSPA2 mRNA (PMID 25729387)
- [Oxaliplatin co-treated with Topotecan] results in increased expression of HSPB1 mRNA (PMID 25729387)
- [Oxaliplatin co-treated with Topotecan] affects the expression of HSPH1 mRNA (PMID 25729387)
- [Oxaliplatin co-treated with Topotecan] results in increased expression of HTRA1 mRNA (PMID 25729387)
- [Oxaliplatin co-treated with Topotecan] results in decreased expression of HYCC2 mRNA (PMID 25729387)
- [Oxaliplatin co-treated with Topotecan] results in decreased expression of HYLS1 mRNA (PMID 25729387)
- [Oxaliplatin co-treated with Topotecan] results in increased expression of IBSP mRNA (PMID 25729387)
- [Oxaliplatin co-treated with Topotecan] results in decreased expression of IBTK mRNA (PMID 25729387)
- [Oxaliplatin co-treated with Topotecan] results in increased expression of ICAM1 mRNA (PMID 25729387)
- [Oxaliplatin co-treated with Topotecan] results in decreased expression of ICE2 mRNA (PMID 25729387)
- [Oxaliplatin co-treated with Topotecan] results in increased expression of ID1 mRNA (PMID 25729387)
- [Oxaliplatin co-treated with Topotecan] results in increased expression of ID2 mRNA (PMID 25729387)
- [Oxaliplatin co-treated with Topotecan] results in increased expression of ID3 mRNA (PMID 25729387)
- [Oxaliplatin co-treated with Topotecan] results in increased expression of ID4 mRNA (PMID 25729387)
- [Oxaliplatin co-treated with Topotecan] results in increased expression of IDI1 mRNA (PMID 25729387)
- [Oxaliplatin co-treated with Topotecan] results in increased expression of IER2 mRNA (PMID 25729387)
- [Oxaliplatin co-treated with Topotecan] results in increased expression of IER3 mRNA (PMID 25729387)
- [Oxaliplatin co-treated with Topotecan] results in increased expression of IER5 mRNA (PMID 25729387)
- [Oxaliplatin co-treated with Topotecan] results in increased expression of IFI27 mRNA (PMID 25729387)
- [Oxaliplatin co-treated with Topotecan] results in increased expression of IFI27L2B mRNA (PMID 25729387)
- [Oxaliplatin co-treated with Topotecan] results in increased expression of IFI44 mRNA (PMID 25729387)
- [Oxaliplatin co-treated with Topotecan] results in increased expression of IFI44L mRNA (PMID 25729387)
- [Oxaliplatin co-treated with Topotecan] results in increased expression of IFIT1 mRNA (PMID 25729387)
- [Oxaliplatin co-treated with Topotecan] results in increased expression of IFIT2 mRNA (PMID 25729387)
- [Oxaliplatin co-treated with Topotecan] results in increased expression of IFIT3 mRNA (PMID 25729387)
- [Oxaliplatin co-treated with Topotecan] results in increased expression of IFITM3 mRNA (PMID 25729387)
- [Oxaliplatin co-treated with Topotecan] results in decreased expression of IFRD2 mRNA (PMID 25729387)
- [Oxaliplatin co-treated with Topotecan] results in decreased expression of IFT27 mRNA (PMID 25729387)
- [Oxaliplatin co-treated with Topotecan] results in decreased expression of IFT46 mRNA (PMID 25729387)
- [Oxaliplatin co-treated with Topotecan] results in decreased expression of IFT74 mRNA (PMID 25729387)
- [Oxaliplatin co-treated with Topotecan] results in decreased expression of IFT80 mRNA (PMID 25729387)
- [Oxaliplatin co-treated with Topotecan] results in decreased expression of IFTAP mRNA (PMID 25729387)
- [Oxaliplatin co-treated with Topotecan] results in increased expression of IGD mRNA (PMID 25729387)
- [Oxaliplatin co-treated with Topotecan] results in increased expression of IGDCC4 mRNA (PMID 25729387)
- [Oxaliplatin co-treated with Topotecan] affects the expression of IGF1 mRNA (PMID 25729387)
- [Oxaliplatin co-treated with Topotecan] results in increased expression of IGF2 mRNA (PMID 25729387)
- [Oxaliplatin co-treated with Topotecan] results in increased expression of IGFBP3 mRNA (PMID 25729387)
- [Oxaliplatin co-treated with Topotecan] results in increased expression of IGFBP4 mRNA (PMID 25729387)
- [Oxaliplatin co-treated with Topotecan] results in decreased expression of IGFBP5 mRNA (PMID 25729387)
- [Oxaliplatin co-treated with Topotecan] results in increased expression of IGFBP7 mRNA (PMID 25729387)
- [Oxaliplatin co-treated with Topotecan] results in increased expression of IGG-2A mRNA (PMID 25729387)
- [Oxaliplatin co-treated with Topotecan] results in increased expression of IGSF3 mRNA (PMID 25729387)
- [Oxaliplatin co-treated with Topotecan] results in increased expression of IGTP mRNA (PMID 25729387)
- [Oxaliplatin co-treated with Topotecan] results in increased expression of IKBIP mRNA (PMID 25729387)
- [Oxaliplatin co-treated with Topotecan] results in decreased expression of IKZF5 mRNA (PMID 25729387)
- [Oxaliplatin co-treated with Topotecan] results in increased expression of IL13RA1 mRNA (PMID 25729387)
- [Oxaliplatin co-treated with Topotecan] results in increased expression of IL13RA2 mRNA (PMID 25729387)
- [Oxaliplatin co-treated with Topotecan] results in increased expression of IL18 mRNA (PMID 25729387)
- [Oxaliplatin co-treated with Topotecan] results in increased expression of IL18BP mRNA (PMID 25729387)
- [Oxaliplatin co-treated with Topotecan] results in increased expression of IL1A mRNA (PMID 25729387)
- [Oxaliplatin co-treated with Topotecan] results in increased expression of IL1B mRNA (PMID 25729387)
- [Oxaliplatin co-treated with Topotecan] results in increased expression of IL1R2 mRNA (PMID 25729387)
- [Oxaliplatin co-treated with Topotecan] results in increased expression of IL1RAP mRNA (PMID 25729387)
- [Oxaliplatin co-treated with Topotecan] results in increased expression of IL1RL1 mRNA (PMID 25729387)
- [Oxaliplatin co-treated with Topotecan] results in increased expression of IL1RN mRNA (PMID 25729387)
- [Oxaliplatin co-treated with Topotecan] results in increased expression of IL2RB mRNA (PMID 25729387)
- [Oxaliplatin co-treated with Topotecan] results in increased expression of IL2RG mRNA (PMID 25729387)
- [Oxaliplatin co-treated with Topotecan] results in increased expression of IL33 mRNA (PMID 25729387)
- [Oxaliplatin co-treated with Topotecan] results in increased expression of IL36B mRNA (PMID 25729387)
- [Oxaliplatin co-treated with Topotecan] results in increased expression of IL4RA mRNA (PMID 25729387)
- [Oxaliplatin co-treated with Topotecan] results in increased expression of IL6 mRNA (PMID 25729387)
- [Oxaliplatin co-treated with Topotecan] results in decreased expression of IL6R mRNA (PMID 25729387)
- [Oxaliplatin co-treated with Topotecan] results in increased expression of IL6ST mRNA (PMID 25729387)
- [Oxaliplatin co-treated with Topotecan] results in increased expression of IL7 mRNA (PMID 25729387)
- [Oxaliplatin co-treated with Topotecan] affects the expression of IL7R mRNA (PMID 25729387)
- [Oxaliplatin co-treated with Topotecan] results in decreased expression of IMPDH2 mRNA (PMID 25729387)
- [Oxaliplatin co-treated with Topotecan] results in decreased expression of INCENP mRNA (PMID 25729387)
- [Oxaliplatin co-treated with Topotecan] results in increased expression of INF2 mRNA (PMID 25729387)
- [Oxaliplatin co-treated with Topotecan] results in decreased expression of ING2 mRNA (PMID 25729387)
- [Oxaliplatin co-treated with Topotecan] results in increased expression of INHBB mRNA (PMID 25729387)
- [Oxaliplatin co-treated with Topotecan] results in decreased expression of INHCA mRNA (PMID 25729387)
- [Oxaliplatin co-treated with Topotecan] results in decreased expression of INPP5D mRNA (PMID 25729387)
- [Oxaliplatin co-treated with Topotecan] results in increased expression of INSIG1 mRNA (PMID 25729387)
- [Oxaliplatin co-treated with Topotecan] results in decreased expression of INTS7 mRNA (PMID 25729387)
- [Oxaliplatin co-treated with Topotecan] results in decreased expression of IPO5 mRNA (PMID 25729387)
- [Oxaliplatin co-treated with Topotecan] results in decreased expression of IPP mRNA (PMID 25729387)
- [Oxaliplatin co-treated with Topotecan] results in decreased expression of IQGAP3 mRNA (PMID 25729387)
- [Oxaliplatin co-treated with Topotecan] results in increased expression of IRAG1 mRNA (PMID 25729387)
- [Oxaliplatin co-treated with Topotecan] results in increased expression of IRF1 mRNA (PMID 25729387)
- [Oxaliplatin co-treated with Topotecan] results in decreased expression of IRF2 mRNA (PMID 25729387)
- [Oxaliplatin co-treated with Topotecan] results in increased expression of IRF7 mRNA (PMID 25729387)
- [Topotecan co-treated with Oxaliplatin] results in increased expression of IRF7 mRNA (PMID 25729387)
- [Oxaliplatin co-treated with Topotecan] results in decreased expression of IRF8 mRNA (PMID 25729387)
- [Oxaliplatin co-treated with Topotecan] results in increased expression of IRGM mRNA (PMID 25729387)
- [Oxaliplatin co-treated with Topotecan] results in increased expression of IRX3 mRNA (PMID 25729387)
- [Topotecan co-treated with Oxaliplatin] results in increased expression of IRX3 mRNA (PMID 25729387)
- [Oxaliplatin co-treated with Topotecan] results in decreased expression of ISCA1 mRNA (PMID 25729387)
- [Oxaliplatin co-treated with Topotecan] results in increased expression of ISG15 mRNA (PMID 25729387)
- [Oxaliplatin co-treated with Topotecan] results in decreased expression of ISY1 mRNA (PMID 25729387)
- [Oxaliplatin co-treated with Topotecan] results in increased expression of ITGA1 mRNA (PMID 25729387)
- [Oxaliplatin co-treated with Topotecan] results in increased expression of ITGA9 mRNA (PMID 25729387)
- [Oxaliplatin co-treated with Topotecan] results in increased expression of ITGAL mRNA (PMID 25729387)
- [Oxaliplatin co-treated with Topotecan] results in increased expression of ITGAV mRNA (PMID 25729387)
- [Oxaliplatin co-treated with Topotecan] results in decreased expression of ITPR1 mRNA (PMID 25729387)
- [Oxaliplatin co-treated with Topotecan] results in decreased expression of ITSN1 mRNA (PMID 25729387)
- [Oxaliplatin co-treated with Topotecan] results in increased expression of JAG1 mRNA (PMID 25729387)
- [Oxaliplatin co-treated with Topotecan] results in increased expression of JAM3 mRNA (PMID 25729387)
- [Oxaliplatin co-treated with Topotecan] results in decreased expression of JARID2 mRNA (PMID 25729387)
- [Oxaliplatin co-treated with Topotecan] results in increased expression of JDP2 mRNA (PMID 25729387)
- [Oxaliplatin co-treated with Topotecan] results in decreased expression of JMJD1C mRNA (PMID 25729387)
- [Oxaliplatin co-treated with Topotecan] results in decreased expression of JOSD2 mRNA (PMID 25729387)
- [Oxaliplatin co-treated with Topotecan] results in increased expression of JUN mRNA (PMID 25729387)
- [Oxaliplatin co-treated with Topotecan] results in increased expression of JUNB mRNA (PMID 25729387)
- [Oxaliplatin co-treated with Topotecan] results in increased expression of JUND mRNA (PMID 25729387)
- [Oxaliplatin co-treated with Topotecan] results in increased expression of KANK4 mRNA (PMID 25729387)
- [Oxaliplatin co-treated with Topotecan] results in decreased expression of KANSL1 mRNA (PMID 25729387)
- [Oxaliplatin co-treated with Topotecan] results in decreased expression of KAT6A mRNA (PMID 25729387)
- [Oxaliplatin co-treated with Topotecan] results in increased expression of KAZALD1 mRNA (PMID 25729387)
- [Oxaliplatin co-treated with Topotecan] results in increased expression of KCNAB1 mRNA (PMID 25729387)
- [Oxaliplatin co-treated with Topotecan] results in increased expression of KCND3 mRNA (PMID 25729387)
- [Oxaliplatin co-treated with Topotecan] results in increased expression of KCNJ8 mRNA (PMID 25729387)
- [Oxaliplatin co-treated with Topotecan] results in decreased expression of KCNN4 mRNA (PMID 25729387)
- [Oxaliplatin co-treated with Topotecan] results in increased expression of KCNS3 mRNA (PMID 25729387)
- [Oxaliplatin co-treated with Topotecan] results in increased expression of KCTD15 mRNA (PMID 25729387)
- [Oxaliplatin co-treated with Topotecan] results in increased expression of KDELR3 mRNA (PMID 25729387)
- [Oxaliplatin co-treated with Topotecan] results in decreased expression of KDM5B mRNA (PMID 25729387)
- [Oxaliplatin co-treated with Topotecan] results in decreased expression of KDM6A mRNA (PMID 25729387)
- [Oxaliplatin co-treated with Topotecan] results in increased expression of KDM6B mRNA (PMID 25729387)
- [Oxaliplatin co-treated with Topotecan] affects the expression of KDR mRNA (PMID 25729387)
- [Oxaliplatin co-treated with Topotecan] results in decreased expression of KEL mRNA (PMID 25729387)
- [Oxaliplatin co-treated with Topotecan] results in decreased expression of KGD4 mRNA (PMID 25729387)
- [Oxaliplatin co-treated with Topotecan] results in decreased expression of KHDRBS3 mRNA (PMID 25729387)
- [Oxaliplatin co-treated with Topotecan] results in decreased expression of KIF11 mRNA (PMID 25729387)
- [Oxaliplatin co-treated with Topotecan] results in decreased expression of KIF13A mRNA (PMID 25729387)
- [Oxaliplatin co-treated with Topotecan] results in decreased expression of KIF15 mRNA (PMID 25729387)
- [Oxaliplatin co-treated with Topotecan] results in decreased expression of KIF18A mRNA (PMID 25729387)
- [Oxaliplatin co-treated with Topotecan] results in decreased expression of KIF20A mRNA (PMID 25729387)
- [Oxaliplatin co-treated with Topotecan] results in decreased expression of KIF20B mRNA (PMID 25729387)
- [Oxaliplatin co-treated with Topotecan] results in decreased expression of KIF22 mRNA (PMID 25729387)
- [Oxaliplatin co-treated with Topotecan] results in decreased expression of KIF23 mRNA (PMID 25729387)
- [Oxaliplatin co-treated with Topotecan] results in decreased expression of KIF2C mRNA (PMID 25729387)
- [Oxaliplatin co-treated with Topotecan] results in decreased expression of KIF4 mRNA (PMID 25729387)
- [Oxaliplatin co-treated with Topotecan] results in decreased expression of KIF4A mRNA (PMID 25729387)
- [Oxaliplatin co-treated with Topotecan] results in decreased expression of KIF7 mRNA (PMID 25729387)
- [Oxaliplatin co-treated with Topotecan] results in decreased expression of KIFC1 mRNA (PMID 25729387)
- [Oxaliplatin co-treated with Topotecan] affects the expression of KITLG mRNA (PMID 25729387)
- [Oxaliplatin co-treated with Topotecan] results in decreased expression of KLF1 mRNA (PMID 25729387)
- [Oxaliplatin co-treated with Topotecan] results in increased expression of KLF15 mRNA (PMID 25729387)
- [Oxaliplatin co-treated with Topotecan] results in increased expression of KLF2 mRNA (PMID 25729387)
- [Oxaliplatin co-treated with Topotecan] affects the expression of KLF3 mRNA (PMID 25729387)
- [Oxaliplatin co-treated with Topotecan] results in increased expression of KLF6 mRNA (PMID 25729387)
- [Oxaliplatin co-treated with Topotecan] results in increased expression of KLF9 mRNA (PMID 25729387)
- [Oxaliplatin co-treated with Topotecan] results in decreased expression of KLHDC2 mRNA (PMID 25729387)
- [Oxaliplatin co-treated with Topotecan] results in decreased expression of KLHL12 mRNA (PMID 25729387)
- [Oxaliplatin co-treated with Topotecan] results in increased expression of KLHL13 mRNA (PMID 25729387)
- [Oxaliplatin co-treated with Topotecan] results in decreased expression of KLHL2 mRNA (PMID 25729387)
- [Oxaliplatin co-treated with Topotecan] results in decreased expression of KLHL24 mRNA (PMID 25729387)
- [Oxaliplatin co-treated with Topotecan] results in decreased expression of KLHL42 mRNA (PMID 25729387)
- [Oxaliplatin co-treated with Topotecan] results in decreased expression of KLHL5 mRNA (PMID 25729387)
- [Oxaliplatin co-treated with Topotecan] results in decreased expression of KLHL6 mRNA (PMID 25729387)
- [Oxaliplatin co-treated with Topotecan] results in increased expression of KLRA22 mRNA (PMID 25729387)
- [Oxaliplatin co-treated with Topotecan] results in increased expression of KLRB1A mRNA (PMID 25729387)
- [Oxaliplatin co-treated with Topotecan] results in increased expression of KLRD1 mRNA (PMID 25729387)
- [Oxaliplatin co-treated with Topotecan] affects the expression of KMT2E mRNA (PMID 25729387)
- [Oxaliplatin co-treated with Topotecan] results in increased expression of KMT2E mRNA (PMID 25729387)
- [Oxaliplatin co-treated with Topotecan] results in decreased expression of KNL1 mRNA (PMID 25729387)
- [Oxaliplatin co-treated with Topotecan] results in decreased expression of KNSTRN mRNA (PMID 25729387)
- [Oxaliplatin co-treated with Topotecan] results in decreased expression of KNTC1 mRNA (PMID 25729387)
- [Oxaliplatin co-treated with Topotecan] results in decreased expression of KPNA2 mRNA (PMID 25729387)
- [Oxaliplatin co-treated with Topotecan] results in decreased expression of KPNA3 mRNA (PMID 25729387)
- [Oxaliplatin co-treated with Topotecan] results in decreased expression of L3MBTL3 mRNA (PMID 25729387)
- [Oxaliplatin co-treated with Topotecan] results in decreased expression of LACTB2 mRNA (PMID 25729387)
- [Oxaliplatin co-treated with Topotecan] results in increased expression of LAMB1 mRNA (PMID 25729387)
- [Oxaliplatin co-treated with Topotecan] results in increased expression of LAMB2 mRNA (PMID 25729387)
- [Oxaliplatin co-treated with Topotecan] results in increased expression of LAMC1 mRNA (PMID 25729387)
- [Oxaliplatin co-treated with Topotecan] results in decreased expression of LANCL2 mRNA (PMID 25729387)
- [Oxaliplatin co-treated with Topotecan] results in increased expression of LAPTM4A mRNA (PMID 25729387)
- [Oxaliplatin co-treated with Topotecan] results in increased expression of LAPTM4B mRNA (PMID 25729387)
- [Oxaliplatin co-treated with Topotecan] results in decreased expression of LARP1B mRNA (PMID 25729387)
- [Oxaliplatin co-treated with Topotecan] results in decreased expression of LARP4B mRNA (PMID 25729387)
- [Oxaliplatin co-treated with Topotecan] results in increased expression of LAT mRNA (PMID 25729387)
- [Oxaliplatin co-treated with Topotecan] results in increased expression of LATS2 mRNA (PMID 25729387)
- [Oxaliplatin co-treated with Topotecan] results in decreased expression of LBR mRNA (PMID 25729387)
- [Oxaliplatin co-treated with Topotecan] results in increased expression of LCK mRNA (PMID 25729387)
- [Oxaliplatin co-treated with Topotecan] results in increased expression of LDB2 mRNA (PMID 25729387)
- [Oxaliplatin co-treated with Topotecan] results in decreased expression of LEF1 mRNA (PMID 25729387)
- [Oxaliplatin co-treated with Topotecan] results in decreased expression of LEO1 mRNA (PMID 25729387)
- [Oxaliplatin co-treated with Topotecan] results in increased expression of LGALS1 mRNA (PMID 25729387)
- [Oxaliplatin co-treated with Topotecan] results in increased expression of LGALS2 mRNA (PMID 25729387)
- [Oxaliplatin co-treated with Topotecan] results in increased expression of LGALSL mRNA (PMID 25729387)
- [Oxaliplatin co-treated with Topotecan] results in increased expression of LGMN mRNA (PMID 25729387)
- [Oxaliplatin co-treated with Topotecan] results in increased expression of LHFPL6 mRNA (PMID 25729387)
- [Oxaliplatin co-treated with Topotecan] results in decreased expression of LIG1 mRNA (PMID 25729387)
- [Oxaliplatin co-treated with Topotecan] results in increased expression of LILRA5 mRNA (PMID 25729387)
- [Oxaliplatin co-treated with Topotecan] results in increased expression of LILRB3 mRNA (PMID 25729387)
- [Oxaliplatin co-treated with Topotecan] results in increased expression of LILRB4 mRNA (PMID 25729387)
- [Oxaliplatin co-treated with Topotecan] results in increased expression of LIMA1 mRNA (PMID 25729387)
- [Oxaliplatin co-treated with Topotecan] affects the expression of LIMCH1 mRNA (PMID 25729387)
- [Oxaliplatin co-treated with Topotecan] results in decreased expression of LIN54 mRNA (PMID 25729387)
- [Oxaliplatin co-treated with Topotecan] results in increased expression of LITAF mRNA (PMID 25729387)
- [Oxaliplatin co-treated with Topotecan] results in increased expression of LIX1L mRNA (PMID 25729387)
- [Oxaliplatin co-treated with Topotecan] results in decreased expression of LMBRD1 mRNA (PMID 25729387)
- [Oxaliplatin co-treated with Topotecan] results in decreased expression of LMNB1 mRNA (PMID 25729387)
- [Oxaliplatin co-treated with Topotecan] results in decreased expression of LMO4 mRNA (PMID 25729387)
- [Oxaliplatin co-treated with Topotecan] results in increased expression of LMO7 mRNA (PMID 25729387)
